Selenocompound metabolism

ModelSEED model template for human. Each reaction is followed by the functional roles that bring it into a model.

H2O + ATP + Selenide <=> Phosphate + AMP + 2 H+ + Selenophosphate (rxn02569; conditional)
  requires: Selenide,water dikinase (EC 2.7.9.3)
S-Adenosyl-L-methionine + Selenide <=> S-Adenosyl-homocysteine + Methaneselenol (rxn16212; gapfilling)
H2O + Selenomethionine <=> NH3 + 2-Oxobutyrate + Methaneselenol (rxn03263; conditional)
S-Adenosyl-L-methionine + Selenomethionine <=> S-Adenosyl-homocysteine + Se-Methylselenomethionine (rxn03265; conditional)
ATP + H+ + Selenate <=> PPi + Adenylylselenate (rxn03373; conditional)
Selenocysteine + O-Succinylhomoserine <=> Succinate + H+ + Selenocystathionine (rxn03383; conditional)
H2O + Selenocystathionine <=> NH3 + Pyruvate + Selenohomocysteine (rxn03379; conditional)
5-Methyltetrahydropteroyltri-L-glutamate + Selenohomocysteine <=> Tetrahydropteroyltri-L-glutamate + Selenomethionine (rxn16206; gapfilling)
Selenocysteine + O-Phosphorylhomoserine <=> Phosphate + Selenocystathionine (rxn06820; conditional)
Selenophosphate + L-Seryl-tRNA(Sec) <=> Phosphate + L-Selenocysteinyl-tRNA(Sec) (rxn09244; conditional)
S-Adenosyl-L-methionine + Selenocysteine <=> S-Adenosyl-homocysteine + H+ + Se-Methylselenocysteine (rxn11633; conditional)
  requires: thiol S-methyltransferase (EC 2.1.1.9)
H2O + Se-Methylselenocysteine <=> NH3 + Pyruvate + Methaneselenol (rxn16207; gapfilling)
S-Adenosyl-L-methionine + Methaneselenol <=> S-Adenosyl-homocysteine + H+ + Dimethyl selenide (rxn16210; gapfilling)
S-Adenosyl-L-methionine + Dimethyl selenide => S-Adenosyl-homocysteine + Trimethylselenonium (rxn16211; gapfilling)
O-Phospho-L-homoserine + Selenocysteine <=> Phosphate + Selenocystathionine (rxn15500; gapfilling)
4 GSH + 2 H+ + Selenite <=> 3 H2O + Oxidized glutathione + Selenodiglutathione (rxn16208; gapfilling)
GSH + Selenodiglutathione <=> Oxidized glutathione + Glutathioselenol (rxn16209; gapfilling)
2 NADPH + 3 H+ + Methylselenic acid => 2 H2O + 2 NADP + Methaneselenol (rxn16213; gapfilling)
4-methylthio 2-oxobutyrate + Se-Methylselenocysteine <=> L-Methionine + Methylselenopyruvate (rxn16214; gapfilling)